coenzyme ferredoxin 420-2 (reduced) (cpd15867) in ModelSEED biochemistry

formula C29H34N5O18P, charge -4, mass 771.0

BiGG f420_2h2

Formed in:
- S-Dihydroorotate + coenzyme ferredoxin 420-2 (oxidized) <=> Orotate + coenzyme ferredoxin 420-2 (reduced) (rxn10489)
- NADPH + H+ + coenzyme ferredoxin 420-2 (oxidized) <=> NADP + coenzyme ferredoxin 420-2 (reduced) (rxn10518)
- H2 + coenzyme ferredoxin 420-2 (oxidized) <=> coenzyme ferredoxin 420-2 (reduced) (rxn10519)
- D-glucose-6-phosphate + coenzyme ferredoxin 420-2 (oxidized) <=> 6-phospho-D-glucono-1-5-lactone + coenzyme ferredoxin 420-2 (reduced) (rxn10524)
- NADH + H+ + Isopentenyldiphosphate + coenzyme ferredoxin 420-2 (oxidized) <=> NAD + DMAPP + coenzyme ferredoxin 420-2 (reduced) (rxn10564)
- NADPH + H+ + Isopentenyldiphosphate + coenzyme ferredoxin 420-2 (oxidized) <=> NADP + DMAPP + coenzyme ferredoxin 420-2 (reduced) (rxn10565)
- 2 H+ + coenzyme ferredoxin 420-2 (oxidized) <=> coenzyme ferredoxin 420-2 (reduced) (rxn13767)
Consumed in:
- 1.8 H+ [inside] + coenzyme ferredoxin 420-2 (reduced) [inside] + methanophenazine (oxidized) [inside] <=> 1.8 H+ [outside] + coenzyme ferredoxin 420-2 (oxidized) [inside] + methanophenazine (reduced) [inside] (rxn10513)
- O2 + 2 coenzyme ferredoxin 420-2 (reduced) <=> 2 H2O + 2 coenzyme ferredoxin 420-2 (oxidized) (rxn10514)
- coenzyme ferredoxin 420-2 (reduced) + methenyl-tetrahydrosarcinapterin <=> H+ + coenzyme ferredoxin 420-2 (oxidized) + N5,N10-methylene-5,6,7,8-tetrahydromethanopterin (rxn10515)
- coenzyme ferredoxin 420-2 (reduced) + N5,N10-methylene-5,6,7,8-tetrahydromethanopterin <=> coenzyme ferredoxin 420-2 (oxidized) + N5-methyl-tetrahydrosarcinapterin (rxn10516)
- 2-Oxoglutarate + L-Glutamine + coenzyme ferredoxin 420-2 (reduced) <=> 2 L-Glutamate + coenzyme ferredoxin 420-2 (oxidized) (rxn10535)
- 7,8-Dihydromethanopterin + coenzyme ferredoxin 420-2 (reduced) <=> H4MPT + coenzyme ferredoxin 420-2 (oxidized) (rxn10540)
- 7,8-dihydropterin-6-ylmethyl-4-(B-D-ribofuranosyl) aminobenzene 5'-phosphate + coenzyme ferredoxin 420-2 (reduced) <=> 7,8-dihydropterin-6-ylmethyl-1-(4-aminophenyl)-1-deoxy-D-ribitol 5'-phosphate + coenzyme ferredoxin 420-2 (oxidized) (rxn10552)